Dexamethasone
Mesocricetus auratus, Comparative Toxicogenomics Database, MeSH D003907

Dexamethasone results in decreased expression of mRNA:
- AR (PMID 15862955)
